LexA regulon
Pasteurella multocida subsp. multocida str. Pm70, RegPrecise 3

Biological process: SOS response
Effector: DNA damage
Regulator family: LexA
Regulator locus tag: PM1181
Regulog: LexA - Pasteurellales
Regulator type: Transcription factor
Regulation mode: repressor
Size: 11 genes in 9 operons
Method: comparative genomics reconstruction; positions are relative to the first gene's start codon

Regulated operons:
- recA-recX. Site: TACTGTTTATTCATACAGTT at -66 (score 5.6). Genes: recA (PM1817): Recombinase A; recX (PM1816): Regulatory protein RecX.
- impA. Sites: ACCTGTATATAACAACAGTA at -64 (score 5.5); ACCTGTATAAATAACCAGTT at -38 (score 5.8). Genes: impA (PM0892): SOS-response transcriptional repressors (RecA-mediated autopeptidases).
- uvrD. Site: TACTGTATAAAAAAACAGTT at -142 (score 6.2). Genes: uvrD (PM0411): ATP-dependent DNA helicase II.
- ruvA-ruvB. Site: AACTGGATGTTCATCCAGTT at -65 (score 5). Genes: ruvA (PM0977): Holliday junction DNA helicase RuvA; ruvB (PM0976): Holliday junction DNA helicase RuvB.
- recN. Site: TACTGTATATAAAAACAGTT at -56 (score 6.2). Genes: recN (PM0332): DNA repair protein RecN.
- ssb. Site: AACTGTGCAAATATCCAGTT at -112 (score 5.4). Genes: ssb (PM1950): Single-stranded DNA-binding protein.
- mfd. Site: TACTGGCTTTTTATACAGAC at -101 (score 4.4). Genes: mfd (PM1041): Transcription-repair coupling factor (superfamily II helicase).
- lexA. Sites: TTCTGTATATAATAACAGTT at -47 (score 5.8); TTCTGTATAAAAAAACAGGG at -26 (score 5.3). Genes: lexA (PM1181): SOS-response repressor and protease LexA (EC 3.4.21.88).
- uvrA. Site: AACTGGATATTTGCACAGTT at -79 (score 5.4). Genes: uvrA (PM1951): Excinuclease ABC subunit A.
